Kinetic measurements of one enzymatic reaction
Agrobacterium tumefaciens: pterin deaminase (EC 3.5.4.11).
  forward direction; recombinant; pH 7.7; Km(7,8-Dihydrobiopterin) 9.3e-05 ± 1.3e-05 M, kcat/Km(7,8-Dihydrobiopterin) 930 M^-1 s^-1, kcat 0.09 ± 0.007 s^-1

Reaction: H2O + 7,8-Dihydrobiopterin <-> NH3 + 2,4-Dihydroxy-6-(1,2-dihydroxypropyl)-7,8-dihydropteridine (SABIO-RK)